Possible Homo sapiens genes, matched automatically to the figure's text: TRAF2, BAX, ATF4

Caption: Schematic representation of the activation of UPR signaling pathways during ER-stress, caused by TAA injections, in liver cells. TAA causes activation of IRE1α and PERK UPR pathways through increased expression of JNK1 and NRF-2, which are targets of the IRE1α and PERK kinases. Increased expression of PUMA and p53 leads to increased expression and translocation to mitochondria of the pro-apoptotic proteins BAK and BAX, which ultimately leads to apoptosome formation and activation of caspase-9 and caspase-3. In turn, active caspase-12 also activates effector caspase-3 through activation of caspase-9, which forms the apoptosome. Thus, under conditions of prolonged ER-stress caused by long-term action of TAA, pro-apoptotic signaling pathways are activated. After So injections, liver cells still retain high levels of some pro-apoptotic genes: CASP-12, CASP-3, and JNK1, which may indicate a high risk of apoptosis in liver cells. After injections with SeNPs or SeSo nanoparticles, the adaptive UPR pathway is activated through the PERK signaling pathway. Thus, SeNPs and SeSo are able to neutralize the effects of ER-stress and lead to a high increase in the expression of mRNA of a number of pro-apoptotic genes caused by TAA injections
Paper: Antifibrotic Effect of Selenium-Containing Nanoparticles on a Model of TAA-Induced Liver Fibrosis. Elena G. Varlamova, et al. Cells. 2023 Dec;12(23). PMC10706216, F16
Pathway figure: Activation of UPR signaling pathways during ER-stress, caused by TAA injections, in liver cells
